Reaction: 1,2-Diacyl-sn-glycerol(20:5(5Z,8Z,11Z,14Z,17Z)/20:5(5Z,8Z,11Z,14Z,17Z)) + Phosphatidylethanolamine(18:1(9Z)/18:3(6Z,9Z,12Z)) = Triacylglycerol (20:5(5Z,8Z,11Z,14Z,17Z)/20:5(5Z,8Z,11Z,14Z,17Z)/18:3(6Z,9Z,12Z)) + 1-Oleoylglycerophosphoethanolamine (Delta 9)
Not balanced or not checked.

The same reaction in each source database:
- BiGG: 1-Acyl-sn-glycero-3-phosphoethanolamine (n-C18:1) + Triacylglycerol (20:5(5Z,8Z,11Z,14Z,17Z)/20:5(5Z,8Z,11Z,14Z,17Z)/18:3(6Z,9Z,12Z)) = 1,2-Diacyl-sn-glycerol(20:5(5Z,8Z,11Z,14Z,17Z)/20:5(5Z,8Z,11Z,14Z,17Z)) + Phosphatidylethanolamine(18:1(9Z)/18:3(6Z,9Z,12Z))

Names: Phospholipid: diacylglycerol acyltransferase (20:5(5Z,8Z,11Z,14Z,17Z)/20:5(5Z,8Z,11Z,14Z,17Z)/18:3(6Z,9Z,12Z))

Source identifiers: BiGG PLDAGAT_EPA_EPA_GLNA_PE_14_c
MetaNetX MNXR161144
